Regulator: SCN1B
Type: protein
Organism: Homo sapiens
Identifier: Q07699
Protein name: Sodium channel regulatory subunit beta-1

Targets:
- SCN1B is a component of Nax cation channel complex, SCN1B-SCN2B variant (complex). PMID 22992729
- SCN1B is a component of Nax cation channel complex, SCN1B-SCN4B variant (complex). PMID 22992729